Kinetic measurements of one enzymatic reaction
Lactococcus lactis subsp. lactis bv. Diacetylactis: Aminopeptidases (EC 3.4.11), pepT (Q76HM5). Source: Characterization and kinetic analysis of enzyme-substrate recognition by three recombinant lactococcal tripeptidases (PMID 15752689).
  forward direction; rate law Michaelis-Menten; recombinant; pH 7.5, 37 °C; kcat/Km(Ala-Gly-Gly) 3.65e+05 M^-1 s^-1, Km(Ala-Gly-Gly) 0.00157 ± 0.00016 M, kcat 573 ± 30 s^-1

Reaction: H2O + Ala-Gly-Gly <-> Alanine + Gly-Gly (SABIO-RK)